Lining up for quality control: linear ubiquitin and proteotoxicity
Lining up for quality control: linear ubiquitin and proteotoxicity. R Luke Wiseman. EMBO J. 2019 May 2;38(9):e101985. PMC6484401, F1

Illustration showing the molecular mechanisms involved in recruiting LUBAC to Htt aggregates and the functional implications of this activity on cellular function. LUBAC is recruited to Htt aggregates through a mechanism involving the AAA+ ATPase p97. Once localized, LUBAC poly‐ubiquitinates Htt aggregates to influence multiple aspects of aggregate biology. 1) LUBAC‐dependent poly‐ubiquitination reduces aggregate levels through a process likely involving increased targeting of Htt subunits to the proteasome. 2) Linear Ub chains on Htt aggregates can recruit proteins such as NEMO that bind to linear M1 Ub linkages to remodel the aggregate surface and potentially induce localized signaling. 3) LUBAC‐dependent ubiquitination shields aggregates to prevent aberrant interactions with low complexity transcription factors such as SP1. Blocking SP1 interactions with aggregates increases SP1 transcriptional activity, which includes the regulation of LUBAC subunits such as HOIP and SHARPIN. 4) LUBAC‐dependent linear ubiquitination of Htt aggregates suppresses phosphorylation of c‐Jun, reflecting reduced signaling through the JNK/c‐Jun signaling pathway.

Text mining of the figure suggests these Homo sapiens genes: SP1, OTULIN, SHARPIN, HTT
